Leishmania infection

Organism: Homo sapiens
Source: Reactome R-HSA-9658195; GO: biological process involved in interaction with host (GO:0051701)

Intracellular parasites of the genus Leishmania constitute the etiologic agent of a disease complex called Leishmaniasis. Leishmania parasites alternate between two distinct developmental stages: the insect-adapted, flagellated, extracellular “promastigote” and the mammal-adapted, non flagellated, intracellular “amastigote” form, where the later resides within phagolysosomal vesicles of the phagocytic cell (Liu et al. 2012a). Paradoxically, the macrophage, which is the main host cell where the parasite replicates and grows, is at the same time the main cell responsible for its elimination.
The uptake of Leishmania promastigotes by host cells is a receptor mediated process that initiates phagocytosis (Ueno et al. 2012). Some parasites differentiate and survive within the macrophage phagolysosomes; others are killed by the acidic and higher temperature environment (Rossi et al. 2018). In the end, it is the balance between the host and parasitic factors that control the activation/deactivation of macrophages that determines the fate of the parasites as well as the infection outcome (Liu et al. 2012b).
The pathways curated here summarize the major steps of parasite internalization by the macrophage, the defence mechanisms that are turned on and the mechanisms of evasion of the parasite to counteract them.
Evidence (PubMed): 22919674, 29294040, 22726697

Part of: Parasitic Infection Pathways
Child pathways:
- Cell recruitment (pro-inflammatory response)
- Parasite infection
- Killing mechanisms
- Leishmania parasite growth and survival

Genes (sub-pathways included) (239): ABI1, ABI2, ABL1, ACTB, ACTG1, ACTR2, ACTR3, ADAM17, ADCY1, ADCY2, ADCY3, ADCY4, ADCY5, ADCY6, ADCY7, ADCY8, ADCY9, ADORA2B, AHCYL1, ARPC1A, ARPC1B, ARPC2, ARPC3, ARPC4, ARPC5, BAIAP2, BRK1, BTK, C3, C3AR1, CALM1, CASP1, CD163, CD247, CD3G, CDC42, CREB1, CRK, CTSG, CYBA, CYFIP1, CYFIP2, CYSLTR1, CYSLTR2, DOCK1, DPEP1, DPEP2, DVL1, DVL2, DVL3, ELMO1, ELMO2, ENTPD1, ENTPD5, FCGR1A, FCGR2A, FCGR3A, FGR, FURIN, FYN, FZD7, GGT1, GGT5, GNAI1, GNAI2, GNAI3, GNAS, GNAT3, GNAZ, GNB1, GNB2, GNB3, GNB4, GNB5, GNG10, GNG11, GNG12, GNG13, GNG2, GNG3, GNG4, GNG5, GNG7, GNG8, GNGT1, GNGT2, GRB2, GSDMD, HCK, HMOX1, HSP90AB1, IGHG1, IGHG2, IGHG3, IGHG4, IGHV, IGHV1-2, IGHV1-46, IGHV1-69, IGHV2-5, IGHV2-70, IGHV3-11, IGHV3-13, IGHV3-23, IGHV3-30, IGHV3-33, IGHV3-48, IGHV3-53, IGHV3-7, IGHV3-9, IGHV4-34, IGHV4-39, IGHV4-59, IGHV7-81, IGKC, IGKV1-12, IGKV1-16, IGKV1-17, IGKV1-5, IGKV1D-12, IGKV1D-16, IGKV1D-33, IGKV1D-39, IGKV2-29, IGKV2-30, IGKV2D-28, IGKV2D-30, IGKV2D-40, IGKV3-11, IGKV3-15, IGKV3-20, IGKV3D-20, IGKV4-1, IGKV5-2, IGLC1, IGLC2, IGLC3, IGLC6, IGLC7, IGLV, IGLV1-36, IGLV1-40, IGLV1-44, IGLV1-47, IGLV1-51, IGLV10-54, IGLV11-55, IGLV2-11, IGLV2-14, IGLV2-18, IGLV2-23, IGLV2-33, IGLV2-8, IGLV3-1, IGLV3-12, IGLV3-16, IGLV3-19, IGLV3-21, IGLV3-22, IGLV3-25, IGLV3-27, IGLV4-3, IGLV4-60, IGLV4-69, IGLV5-37, IGLV5-45, IGLV6-57, IGLV7-43, IGLV7-46, IGLV8-61, IL10, IL18, IL1A, IL1B, IL6, ITPR1, ITPR2, ITPR3, JUN, LYN, MAPK1, MAPK14, MAPK3, MAPK8, MEFV, MYH2, MYH9, MYO10, MYO1C, MYO5A, MYO9B, NCK1, NCKAP1, NCKAP1L, NCKIPSD, NFKB1, NFKB2, NLRP3, NOX1, NOXA1, NOXO1, NT5E, P2RX4, P2RX7, PLCG1, PLCG2, PLK2, PRKACA, PRKACB, PRKACG, PRKAR1A, PRKAR1B, PRKAR2A, PRKAR2B, PRKX, PSTPIP1, PTK2, PYCARD, RAC1, RELA, RHBDF2, SRC, SUGT1, SYK, TXN, TXNIP, VAV1, VAV2, VAV3, WAS, WASF1, WASF2, WASF3, WASL, WIPF1, WIPF2, WIPF3, WNT5A, YES1
Leishmania major genes: LPG1G2